Equation: a 1,2-diacyl-sn-glycero-3-phosphate + H2O = a 1,2-diacyl-sn-glycerol + phosphate
Left side:
- a 1,2-diacyl-sn-glycero-3-phosphate [1,2-diacyl-sn-glycerol 3-phosphate(2−)]: CHEBI:58608; formula C5H5O8PR2, charge -2; SMILES [1*]C(=O)OC[C@H](COP(=O)([O-])[O-])OC([2*])=O
- H2O [water]: CHEBI:15377; formula H2O, charge 0; SMILES O
Right side:
- a 1,2-diacyl-sn-glycerol [1,2-diacyl-sn-glycerol]: CHEBI:17815; formula C5H6O5R2, charge 0; SMILES [1*]C(=O)OC[C@H](CO)OC([2*])=O
- phosphate [hydrogenphosphate]: CHEBI:43474; formula HO4P, charge -2; SMILES O=P([O-])([O-])O
Reaction SMILES (left to right): [1*]C(=O)OC[C@H](COP(=O)([O-])[O-])OC([2*])=O.[H]O[H]>>[1*]C(=O)OC[C@H](CO)OC([2*])=O.O=P([O-])([O-])O
Status: approved, chemically balanced.
General form of 9 reaction(s):
- 1-hexadecanoyl-2-(9Z-octadecenoyl)-sn-glycero-3-phosphate + H2O = 1-hexadecanoyl-2-(9Z-octadecenoyl)-sn-glycerol + phosphate (RHEA:41255)
- 1,2-dioctanoyl-sn-glycero-3-phosphate + H2O = 1,2-dioctanoyl-sn-glycerol + phosphate (RHEA:42860)
- 1,2-dihexadecanoyl-sn-glycero-3-phosphate + H2O = 1,2-dihexadecanoyl-sn-glycerol + phosphate (RHEA:43236)
- 1,2-di-(4Z,7Z,10Z,13Z,16Z,19Z-docosahexaenoyl)-sn-glycero-3-phosphate + H2O = 1,2-di-(4Z,7Z,10Z,13Z,16Z,19Z-docosahexaenoyl)-sn-glycerol + phosphate (RHEA:43252)
- 1-hexadecanoyl-2-(9Z,12Z-octadecadienoyl)-sn-glycero-3-phosphate + H2O = 1-hexadecanoyl-2-(9Z,12Z-octadecadienoyl)-sn-glycerol + phosphate (RHEA:43256)
- 1-hexadecanoyl-2-(5Z,8Z,11Z,14Z-eicosatetraenoyl)-sn-glycero-3-phosphate + H2O = 1-hexadecanoyl-2-(5Z,8Z,11Z,14Z-eicosatetraenoyl)-sn-glycerol + phosphate (RHEA:43260)
- 1-hexadecanoyl-2-(4Z,7Z,10Z,13Z,16Z,19Z-docosahexaenoyl)-sn-glycero-3-phosphate + H2O = 1-hexadecanoyl-2-(4Z,7Z,10Z,13Z,16Z,19Z-docosahexaenoyl)-sn-glycerol + phosphate (RHEA:43280)
- 1-octadecanoyl-2-(9Z-octadecenoyl)-sn-glycero-3-phosphate + H2O = 1-octadecanoyl-2-(9Z-octadecenoyl)-sn-glycerol + phosphate (RHEA:43284)
- 1-octadecanoyl-2-(4Z,7Z,10Z,13Z,16Z,19Z-docosahexaenoyl)-sn-glycero-3-phosphate + H2O = 1-octadecanoyl-2-(4Z,7Z,10Z,13Z,16Z,19Z-docosahexaenoyl)-sn-glycerol + phosphate (RHEA:43296)

Enzymes curated in Swiss-Prot (37 proteins, 16 organisms):
- Cavia porcellus (Guinea pig): PLPP1 (O88956; physiological direction left-to-right; experimental; PMID:18215144)
- Homo sapiens (Human): PLPP1 (O14494; physiological direction left-to-right; experimental; PMID:10962286, PMID:9305923, PMID:9607309, PMID:9705349); PLPP3 (O14495; physiological direction left-to-right; experimental; PMID:9607309, PMID:9705349); PLPP2 (O43688; physiological direction left-to-right; experimental; PMID:16467304, PMID:9607309, PMID:9705349); LPIN1 (Q14693; physiological direction left-to-right; experimental; PMID:20231281, PMID:23426360, PMID:29765047); PLPP4 (Q5VZY2; physiological direction left-to-right; experimental; PMID:17590538); PLPP5 (Q8NEB5; physiological direction left-to-right; experimental; PMID:17590538); LPIN2 (Q92539; physiological direction left-to-right; by similarity); LPIN3 (Q9BQK8; physiological direction left-to-right; by similarity)
- Mus musculus (Mouse): Plpp4 (Q0VBU9; physiological direction left-to-right; by similarity); Plpp5 (Q3UMZ3; physiological direction left-to-right; by similarity); Plpp1 (Q61469; physiological direction left-to-right; experimental; PMID:10359651, PMID:19215222, PMID:8702556); Lpin1 (Q91ZP3; physiological direction left-to-right; experimental; PMID:17158099); Plpp3 (Q99JY8; physiological direction left-to-right; experimental; PMID:12925589); Lpin3 (Q99PI4; physiological direction left-to-right; experimental; PMID:17158099); Lpin2 (Q99PI5; physiological direction left-to-right; experimental; PMID:17158099); Plpp2 (Q9DAX2; physiological direction left-to-right; by similarity)
- Rattus norvegicus (Rat): Plpp1 (O08564; physiological direction left-to-right; experimental; PMID:10359651, PMID:8663293); Plpp3 (P97544; physiological direction left-to-right; by similarity); Plpp2 (Q8K593; physiological direction left-to-right; by similarity)
- Saccharomyces cerevisiae (strain ATCC 204508 / S288c) (Baker's yeast): PAH1 (P32567; experimental; PMID:16467296, PMID:17910939, PMID:17971454, PMID:29765047, PMID:39577771); APP1 (P53933; experimental; PMID:23071111); LPP1 (Q04396; physiological direction left-to-right; experimental; PMID:10685032, PMID:9603941); DPP1 (Q05521; physiological direction left-to-right; experimental; PMID:8567632, PMID:8940025)
- Sus scrofa (Pig): PLPP1 (P60588; physiological direction left-to-right; experimental; PMID:1334090, PMID:8702556)
- Arabidopsis thaliana (Mouse-ear cress): PAH2 (Q9FMN2); PAH1 (Q9SF47)
- Bos taurus (Bovine): PLPP2 (Q2HJ61; physiological direction left-to-right; by similarity); PLPP3 (Q3SZE3; physiological direction left-to-right; by similarity)
- Drosophila melanogaster (Fruit fly): wun (Q9V576)
- Escherichia coli (strain K12): pgpB (P0A924)
- Escherichia coli O157:H7: pgpB (P0A925)
- Haemophilus influenzae (strain ATCC 51907 / DSM 11121 / KW20 / Rd): pgpB (P44570)
- Mus spretus (Western Mediterranean mouse) (Mus musculus spretus): Lpin3 (Q7TNN8; physiological direction left-to-right; by similarity)
- Schizosaccharomyces pombe (strain 972 / ATCC 24843) (Fission yeast): dpp1 (Q9UUA6)
- Shigella flexneri: pgpB (P0A926)
- Xenopus laevis (African clawed frog): plpp5 (Q6GQ62; physiological direction left-to-right; by similarity)

Literature: PMID:18812320, PMID:9099673, PMID:10685032, PMID:9603941, PMID:3475370, PMID:16467296, PMID:8567632, PMID:10359651

Enzyme classification: EC 3.1.3.4, phosphatidate phosphatase
Gene Ontology function: GO:0008195 phosphatidate phosphatase activity
Cross-references: Reactome R-HSA-5221130.4; MetaCyc PHOSPHATIDATE-PHOSPHATASE-RXN; Reactome R-HSA-75899.5; KEGG R02239
Rhea entry RHEA:27429.
